Equation: 3-O-beta-D-glucosyl-D-glucuronate + phosphate = aldehydo-D-glucuronate + alpha-D-glucose 1-phosphate
Left side:
- 3-O-beta-D-glucosyl-D-glucuronate [3-O-β-D-glucosyl-D-glucuronate]: CHEBI:76826; formula C12H19O12, charge -1; SMILES O=C[C@H](O)[C@@H](O[C@@H]1O[C@H](CO)[C@@H](O)[C@H](O)[C@H]1O)[C@H](O)[C@H](O)C(=O)[O-]
- phosphate [hydrogenphosphate]: CHEBI:43474; formula HO4P, charge -2; SMILES O=P([O-])([O-])O
Right side:
- aldehydo-D-glucuronate: CHEBI:142686; formula C6H9O7, charge -1; SMILES O=C[C@H](O)[C@@H](O)[C@H](O)[C@H](O)C(=O)[O-]
- alpha-D-glucose 1-phosphate [α-D-glucose 1-phosphate(2−)]: CHEBI:58601; formula C6H11O9P, charge -2; SMILES O=P([O-])([O-])O[C@H]1O[C@H](CO)[C@@H](O)[C@H](O)[C@H]1O
Reaction SMILES (left to right): O=C[C@H](O)[C@@H](O[C@@H]1O[C@H](CO)[C@@H](O)[C@H](O)[C@H]1O)[C@H](O)[C@H](O)C(=O)[O-].O=P([O-])([O-])O>>[H]C(=O)[C@H](O)[C@@H](O)[C@H](O)[C@H](O)C(=O)[O-].O=P([O-])([O-])O[C@H]1O[C@H](CO)[C@@H](O)[C@H](O)[C@H]1O
Status: approved, chemically balanced.

Enzymes curated in Swiss-Prot (1 proteins, 1 organisms):
- Paenibacillus borealis: PBOR_13355 (A0A089MMR2; experimental; PMID:35947916)

Literature: PMID:35947916

Enzyme classification: EC 2.4.1.392, 3-O-beta-D-glucopyranosyl-beta-D-glucuronide phosphorylase
Cross-references: MetaCyc RXN-23705
Rhea entry RHEA:78711.
